A drug group

Class:
* Anti-inflammatory
* DG01955  Corticosteroid
* DG02068  Glucocorticoid

Name of this drug group: Beclometasone
KEGG drug group DG00097

Members:
* D07495  Beclometasone (INN)
* D00689  Beclomethasone dipropionate (USP); Beclometasone dipropionate (JP18)  <JP/US>
* D11572  Beclomethasone dipropionate monohydrate

Comment:
* ATC code: A07EA07 D07AC15 R01AD01 R03BA01
